# isoeugenol synthase
KEGG ortholog K17056
Symbol: IGS1
EC: 1.1.1.319

Reactions catalysed
Isoeugenol + Acetate + NADP+ <=> Coniferyl acetate + NADPH + H+ (R09931)
Coumaryl acetate + NADPH + H+ <=> Isochavicol + Acetate + NADP+ (R10289)

Pathways
Phenylpropanoid biosynthesis (map00940)
Biosynthesis of secondary metabolites (map01110)

Functional classification
Enzymes > 1. Oxidoreductases > 1.1  Acting on the CH-OH group of donors > 1.1.1  With NAD+ or NADP+ as acceptor > 1.1.1.319  isoeugenol synthase

References
Koeduka T et al. Eugenol and isoeugenol, characteristic aromatic constituents of spices, are biosynthesized via reduction of a coniferyl alcohol ester. Proc Natl Acad Sci U S A 103:10128-33 (2006) doi:10.1073/pnas.0603732103
Koeduka T et al. Biosynthesis of t-anethole in anise: characterization of t-anol/isoeugenol synthase and an O-methyltransferase specific for a C7-C8 propenyl side chain. Plant Physiol 149:384-94 (2009) doi:10.1104/pp.108.128066
